MNXR147690: sphingomyelin phosphodiesterase D

Reaction: H(+) + a ceramide 1-phosphate + choline = sphingomyelin 33:1 + H2O
Mass and charge balanced.
Compounds:
- H(+) (MNXM1; mnx:PROTON), H, charge 1, SMILES [H+]
- a ceramide 1-phosphate (MNXM741444; metacycM:CPD-502), C4H6NO6P*2, charge -2, SMILES [*]C(=O)N[C@@H](COP(=O)([O-])[O-])[C@@H]([*])O
- choline (MNXM90; chebi:15354), C5H14NO, charge 1, SMILES C[N+](C)(C)CCO
- sphingomyelin 33:1 (MNXM730807; chebi:64585), C9H19N2O6P*2, charge 0, SMILES [*]C(=O)N[C@@H](COP(=O)([O-])OCC[N+](C)(C)C)[C@@H]([*])O
- H2O (WATER; mnx:WATER), H2O, charge 0, SMILES [H]O[H]
EC numbers: 3.1.4.41 (sphingomyelin phosphodiesterase D)

The same reaction in each source database:
- MetaCyc SPHINGOMYELIN-PHOSPHODIESTERASE-D-RXN: H2O + a sphingomyelin => a ceramide 1-phosphate + choline + H+
